A lipid-related gene of Homo sapiens (LIPID MAPS Proteome Database).

Summary: This gene encodes a protein that interacts with the low density lipoprotein (LDL) receptor-related protein and facilitates its proper folding and localization by preventing the binding of ligands. Mutations in this gene have been identified in individuals with myopia 23. Alternative splicing results in multiple transcript variants. [provided by RefSeq, Dec 2013]
Disease: Myopia 23, autosomal recessive (MYP23) [MIM
Disease: Note=In complex with the alpha-2-MR or gp330, it may have some role in the pathogenesis of membrane glomerular nephritis.
Function: Interacts with LRP1/alpha-2-macroglobulin receptor and glycoprotein 330.
Ptm: N-glycosylated. {ECO
Similarity: Belongs to the alpha-2-MRAP family.
Subcellular Location: Endoplasmic reticulum. Cytoplasm. Cell surface. Note=Intracellular and associated with cell surface receptors. Found in the endoplasmic reticulum.
Subunit: Present on cell surface forming a complex with the alpha- 2-macroglobulin receptor heavy and light chains. Binds LRP1B; binding is followed by internalization and degradation.
GO function: asialoglycoprotein receptor activity (TAS); heparin binding (TAS); low-density lipoprotein particle receptor binding (IDA); receptor antagonist activity (IDA); unfolded protein binding (TAS); very-low-density lipoprotein particle receptor binding (IPI)
GO process: extracellular negative regulation of signal transduction (IDA); negative regulation of beta-amyloid clearance (IGI); negative regulation of protein binding (IDA); negative regulation of very-low-density lipoprotein particle clearance (IDA); protein folding (TAS); receptor-mediated endocytosis (TAS); vesicle-mediated transport (TAS)
GO component: endoplasmic reticulum (IDA); extracellular region (IDA); integral component of membrane (TAS); plasma membrane (IDA); rough endoplasmic reticulum lumen (IEA); vesicle (IEA)
Domains: Alpha-2-macroglobulin RAP, C-terminal; Alpha-2-macroglobulin receptor-associated protein, domain 1

The entry described above is LRPAP1, low density lipoprotein receptor-related protein associated protein 1 (Homo sapiens).